Pathway figure: Schematic diagram for the activation of NFKB pathway by high glucose
Paper: High Glucose Enhances the Odonto/Osteogenic Differentiation of Stem Cells from Apical Papilla via NF-KappaB Signaling Pathway. Yanping Wang, et al. Biomed Res Int. 2019;2019:5068258. PMC6476152, F5
Candidate Homo sapiens genes, from OCR of the figure and alias matching: NFKBIA, NFKB1, SLC2A1

Caption: Schematic diagram for the activation of NF-κB pathway by high glucose. High glucose is absorbed by SCAPs mainly by glucose transporters (GLUT). High glucose can induce the phosphorylation of IkBα in the cytoplasm, which subsequently leads to the rapid hydrolysis of IkBα. P65 is then phosphorylated and transported into nuclei, which finally causes the activation of NF-κB pathway and odonto/osteogenic differentiation of stem cells.
